Schematic model showing the hypothesis for COVID-19 infection
The potential involvement of JAK-STAT signaling pathway in the COVID-19 infection assisted by ACE2. Jing Luo, et al. Gene. 2020 Nov 28 ;768:145325-145325. PMC7695578, F7

The schematic model showing the hypothesis for COVID-19 infection.

Text mining of the figure suggests these Homo sapiens genes: ACE2, JAK1, TYK2, STAT1, STAT2, JAK2
